ceramide degradation (generic) (MetaCyc pathway; reactions matched in BKMS-react)

1. a ceramide + H2O = a carboxylate + sphingosine
   enzyme: ceramidase (EC 3.5.1.23) [Homo sapiens ACER1, ACER2, ACER3, ASAH1, ASAH2, NAAA; Mus musculus Acer1, Acer2, Acer3, Asah1, Asah2, Naaa; Arabidopsis thaliana NCER1, NCER2, NCER3, TOD1]
   note: natural substrates
   ids: KEGG R01493,R01494; MetaCyc CERAMIDASE-RXN,RXN-11375; SABIO-RK 1667; BRENDA BR19241,BS116225
2. sphingoid base + ATP = sphingoid 1-phosphate + ADP + H+
   enzyme: sphingosine kinase (EC 2.7.1.91) [Homo sapiens SPHK1, SPHK2; Mus musculus Sphk1, Sphk2; Saccharomyces cerevisiae S288C LCB4, LCB5; Arabidopsis thaliana SPHK1, SPHK2]
   note: natural substrates, protein
   ids: MetaCyc RXN-11376
3. sphingoid 1-phosphate = O-phosphoethanolamine + aldehyde
   enzyme: no enzyme assigned
   note: natural substrates
   ids: MetaCyc RXN-11377
Gene names in square brackets are Swiss-Prot proteins with that EC number.